# slit 1
KEGG ortholog K06838
Symbol: SLIT1

Pathways:
- Axon guidance (map04360)
- IgSF CAM signaling (map04517)

Functional classification:
- KEGG Orthology (KO) > Brite Hierarchies > Protein families: signaling and cellular processes > Glycosaminoglycan binding proteins
- Glycosaminoglycan binding proteins > Heparan sulfate / Heparin > Axon guidance molecules

Genes in model organisms:
- Homo sapiens (human): SLIT1
- Mus musculus (house mouse): Slit1
- Rattus norvegicus (rat): Slit1
- Danio rerio (zebrafish): slit1a, slit1b

References:
- Itoh A et al. Cloning and expressions of three mammalian homologues of Drosophila slit suggest possible roles for Slit in the formation and maintenance of the nervous system. Brain Res Mol Brain Res 62:175-86 (1998) PMID:9813312
- Hohenester E. Structural insight into Slit-Robo signalling. Biochem Soc Trans 36:251-6 (2008) PMID:18363568
